# hypothetical protein (PA1865)

Organism: Pseudomonas aeruginosa PAO1
Location: Cytoplasmic
Specific function: hydrolase activity, acting on ester bonds